Glycyrol
KEGG compound C16968
Also called: Neoglycyrol

[Properties]
  Formula: C21H18O6
  Exact mass: 366.1103
  Mol weight: 366.36

[Classification]
  Lipids > PK  Polyketides > PK12 Flavonoids > PK1209 Coumestan flavonoids

[Cross-references]
  CAS: 23013-84-5
  PubChem: 96023454
  KNApSAcK: C00009777
  NIKKAJI: J330.866I
